D-glycerate (Homo sapiens): relations recorded in Recon X
Pathway Commons derived these pairs by rule from the database's reactions. Any PMIDs belong to those reactions, and may not test the pair.

D-glycerate is produced from 3-hydroxypyruvate [PMID 2689175, 9038835]; D-glyceraldehyde [PMID 170276, 6189823, 6285247, 8155713, 12705826, 23444097].
D-glycerate is used to produce 2-phosphonato-D-glycerate(3-) [PMID 9038835]; 3-phosphonato-D-glycerate(3-) [PMID 216417, 2537226, 6252205, 16753811, 20949620]; D-glyceraldehyde [PMID 170276, 6189823, 6285247, 8155713, 12705826].